ModelSEED biochemistry: EC 5.1.1

39 reactions.

rxn08100 | RXN0-5228.c | L-alanine-D-glutamate <=> L-alanine-L-glutamate | EC 5.1.1.-, 5.1.1.20; dG'0 0.0 +/- 0.0 kcal/mol (eQuilibrator); MetaCyc RXN0-5228; BiGG ALAGLUE; Rhea 28394, 28395, 28396, 28397; also called L-alanyl-gamma-glutamate epimerase
rxn41387 | unnamed reaction | H2O + ATP + UDP-N-acetyl-alpha-D-muramoyl-L-alanyl-L-glutamate => PPi + AMP + H+ + UDP-N-acetylmuramoyl-L-alanyl-D-glutamate | EC 5.1.1.e; dG'0 -9.8 +/- 0.2 kcal/mol (eQuilibrator); MetaCyc RXN-19252; Rhea 58812, 58813, 58814, 58815
rxn41923 | homoserine racemase | L-Homoserine => D-homoserine | EC 5.1.1.-; dG'0 0.0 +/- 1.0 kcal/mol (Group contribution); MetaCyc RXN0-7285; Rhea 59404, 59405, 59406, 59407
rxn44730 | unnamed reaction | L-Histidine <=> D-Histidine | EC 5.1.1.f; MetaCyc RXN-19818; Rhea 59188, 59189, 59190, 59191
rxn00283 | alanine racemase | L-Alanine <=> D-Alanine | EC 5.1.1.1; dG'0 -0.0 +/- 0.1 kcal/mol (openTECR); KEGG R00401; MetaCyc ALARACECAT-RXN; BiGG ALAR, ALARi; Rhea 20249, 20250, 20251, 20252; also called L-Alanine racemase; L-alanine racemase; alanine racemase (irreversible); alanineracemase
rxn19085 | L-alanine racemase | L-Alanine <=> D-Alanine | EC 5.1.1.1; dG'0 -0.0 +/- 0.1 kcal/mol (openTECR); KEGG R00401; MetaCyc ALARACECAT-RXN; BiGG ALAR, ALARi; Rhea 20249, 20250, 20251, 20252; also called alanine racemase; alanine racemase (irreversible); alanineracemase; obsolete duplicate of rxn00283, rxn38030
rxn38030 | ALARACECAT-RXN.e | L-Alanine <=> D-Alanine | EC 5.1.1.1; dG'0 -0.0 +/- 0.1 kcal/mol (openTECR); KEGG R00401; MetaCyc ALARACECAT-RXN; BiGG ALAR, ALARi; Rhea 20249, 20250, 20251, 20252; also called L-Alanine racemase; L-alanine racemase; alanine racemase; alanine racemase (irreversible); obsolete duplicate of rxn00283, rxn19085
rxn00457 | methionine racemase | L-Methionine <=> D-Methionine | EC 5.1.1.2; dG'0 -0.4 +/- 0.3 kcal/mol (eQuilibrator); KEGG R00655; MetaCyc METHIONINE-RACEMASE-RXN; Rhea 12492, 12493, 12494, 12495; also called L-Methionine racemase
rxn00193 | glutamate racemase | L-Glutamate <=> D-Glutamate | EC 5.1.1.3; dG'0 -0.0 +/- 0.0 kcal/mol (openTECR); KEGG R00260; MetaCyc GLUTRACE-RXN; BiGG GLUR; Rhea 12813, 12814, 12815, 12816; also called L-Glutamate racemase; glutamateracemase
rxn42156 | unnamed reaction | (nothing) => L-Glutamate | EC 5.1.1.3; dG'0 -164.1 +/- 0.8 kcal/mol (Group contribution); MetaCyc GLUTRACE-RXN; not balanced as written (MI:C:-5/H:-8/N:-1/O:-4|CI:1)
rxn00933 | proline racemase | L-Proline <=> D-Proline | EC 5.1.1.4; KEGG R01255; MetaCyc PROLINE-RACEMASE-RXN; Rhea 10680, 10681, 10682, 10683; also called L-Proline racemase
rxn00320 | lysine racemase | L-Lysine <=> D-Lysine | EC 5.1.1.5, 5.1.1.9; dG'0 -0.0 +/- 0.0 kcal/mol (openTECR); KEGG R00460; MetaCyc LYSINE-RACEMASE-RXN; BiGG LYSRC; Rhea 22864, 22865, 22866, 22867; also called L-Lysine racemase
rxn01070 | Threonine racemase | L-Threonine <=> D-Threonine | EC 5.1.1.6; dG'0 2.8 +/- 0.7 kcal/mol (eQuilibrator); KEGG R01467; MetaCyc THREONINE-RACEMASE-RXN; Rhea 13913, 13914, 13915, 13916; also called L-Threonine racemase
rxn01974 | LL-2,6-Diaminoheptanedioate 2-epimerase | LL-2,6-Diaminopimelate <=> meso-2,6-Diaminopimelate | EC 5.1.1.7; dG'0 -0.4 +/- 0.0 kcal/mol (openTECR); KEGG R02735; MetaCyc DIAMINOPIMEPIM-RXN; BiGG DAPE; Rhea 15393, 15394, 15395, 15396; also called diaminopimelate epimerase; diaminopimelateepimerase; epimerase
rxn27789 | DIAMINOPIMEPIM-RXN.d | LL-2,6-Diaminopimelate <=> meso-2,6-Diaminopimelate | EC 5.1.1.7; dG'0 -0.4 +/- 0.0 kcal/mol (openTECR); KEGG R02735; MetaCyc DIAMINOPIMEPIM-RXN; BiGG DAPE; Rhea 15393, 15394, 15395, 15396; also called LL-2,6-Diaminoheptanedioate 2-epimerase; LL-2,6-diaminoheptanedioate 2-epimerase; diaminopimelate epimerase; diaminopimelateepimerase; obsolete duplicate of rxn01974
rxn02360 | trans-4-Hydroxy-L-proline 2-epimerase | trans-4-Hydroxy-L-proline <=> cis-4-Hydroxy-D-proline | EC 5.1.1.8; dG'0 0.0 +/- 0.0 kcal/mol (openTECR); KEGG R03296; MetaCyc 4-HYDROXYPROLINE-EPIMERASE-RXN; Rhea 21152, 21153, 21154, 21155; also called 4-hydroxyproline 2-epimerase; 4-hydroxyproline epimerase; L-hydroxyproline epimerase; hydroxyproline 2-epimerase
rxn00406 | arginine racemase | L-Arginine <=> D-Arginine | EC 5.1.1.9; KEGG R00567; MetaCyc ARGININE-RACEMASE-RXN; Rhea 18069, 18070, 18071, 18072; also called L-Arginine racemase
rxn00417 | glutamine racemase | L-Glutamine <=> D-Glutamine | EC 5.1.1.10; dG'0 0.6 +/- 1.8 kcal/mol (dGPredictor); KEGG R00579; MetaCyc RXN1G01-46; Rhea 59276, 59277, 59278, 59279; also called L-Glutamine racemase
rxn00425 | serine racemase | L-Serine <=> D-Serine | EC 5.1.1.10, 5.1.1.18; dG'0 0.0 +/- 0.9 kcal/mol (Group contribution); KEGG R00589; MetaCyc 5.1.1.18-RXN; Rhea 10980, 10981, 10982, 10983; also called L-2-Amino-3-hydroxypropionic acid racemase; SRR
rxn00472 | ornithine racemase | Ornithine <=> D-Ornithine | EC 5.1.1.10, 5.1.1.12, 5.1.1.9; dG'0 -0.2 +/- 1.8 kcal/mol (dGPredictor); KEGG R00672; MetaCyc ORNITHINE-RACEMASE-RXN; Rhea 11584, 11585, 11586, 11587; also called L-Ornithine racemase
rxn00652 | 2-Amino-3-mercaptopropionic acid racemase | L-Cysteine => D-Cysteine | EC 5.1.1.10; KEGG R00903; MetaCyc RXN-23259; Rhea 59272, 59273, 59274, 59275; also called 2-Amino-3-mercaptopropionic acid racemase;; L-2-Amino-3-mercaptopropionic acid racemase; cysteine racemase
rxn05955 | amino-acid racemase | L-Amino acid <=> D-Amino acid | EC 5.1.1.10; KEGG R01265; Rhea 18317, 18318, 18319, 18320; also called L-Amino acid racemase
rxn18977 | serine racemase | L-Serine <=> D-Serine | EC 5.1.1.10, 5.1.1.18; dG'0 0.0 +/- 0.9 kcal/mol (Group contribution); KEGG R00589; MetaCyc 5.1.1.18-RXN; Rhea 10980, 10981, 10982, 10983; also called L-2-Amino-3-hydroxypropionic acid racemase; SRR; obsolete duplicate of rxn00425, rxn32319
rxn19158 | amino-acid racemase | L-Amino-Acids <=> D-Amino-Acids | EC 5.1.1.10; MetaCyc AMINO-ACID-RACEMASE-RXN; also called L-amino acid racemase
rxn31853 | 2-Amino-3-mercaptopropionic acid racemase; | L-Cysteine => D-Cysteine | EC 5.1.1.10; KEGG R00903; MetaCyc RXN-23259; Rhea 59272, 59273, 59274, 59275; also called 2-Amino-3-mercaptopropionic acid racemase; L-2-Amino-3-mercaptopropionic acid racemase; cysteine racemase; obsolete duplicate of rxn00652, rxn31854, rxn31855
rxn31854 | 2-Amino-3-mercaptopropionic acid racemase; | L-Cysteine => D-Cysteine | EC 5.1.1.10; KEGG R00903; MetaCyc RXN-23259; Rhea 59272, 59273, 59274, 59275; also called 2-Amino-3-mercaptopropionic acid racemase; L-2-Amino-3-mercaptopropionic acid racemase; cysteine racemase; obsolete duplicate of rxn00652, rxn31853, rxn31855
rxn31855 | 2-Amino-3-mercaptopropionic acid racemase; | L-Cysteine => D-Cysteine | EC 5.1.1.10; KEGG R00903; MetaCyc RXN-23259; Rhea 59272, 59273, 59274, 59275; also called 2-Amino-3-mercaptopropionic acid racemase; L-2-Amino-3-mercaptopropionic acid racemase; cysteine racemase; obsolete duplicate of rxn00652, rxn31853, rxn31854
rxn32319 | Serine racemase | L-Serine <=> D-Serine | EC 5.1.1.10, 5.1.1.18; dG'0 0.0 +/- 0.9 kcal/mol (Group contribution); KEGG R00589; MetaCyc 5.1.1.18-RXN; Rhea 10980, 10981, 10982, 10983; also called L-2-Amino-3-hydroxypropionic acid racemase; SRR; obsolete duplicate of rxn00425, rxn18977
rxn00485 | L-Phenylalanine racemase (ATP-hydrolysing) | H2O + ATP + L-Phenylalanine => PPi + AMP + H+ + D-Phenylalanine | EC 5.1.1.11; KEGG R00686; MetaCyc 5.1.1.11-RXN; Rhea 20201, 20202, 20203, 20204; also called gramicidin S synthetase I; phenylalanine racemase; phenylalanine racemase (ATP-hydrolysing); phenylalanine racemase (adenosine triphosphate-hydrolysing)
rxn00348 | aspartate racemase | L-Aspartate <=> D-Aspartate | EC 5.1.1.13; dG'0 0.0 +/- 1.0 kcal/mol (Group contribution); KEGG R00491; MetaCyc ASPARTATE-RACEMASE-RXN; BiGG ASPR, ASPRM; Rhea 14973, 14974, 14975, 14976; also called D-aspartate racemase; L-Aspartate racemase; McyF
rxn02206 | Isonocardicin A epimerase | Isonocardicin A <=> Nocardicin A | EC 5.1.1.14; dG'0 0.0 +/- 0.0 kcal/mol (eQuilibrator); KEGG R03073; MetaCyc NOCARDICIN-A-EPIMERASE-RXN; Rhea 22792, 22793, 22794, 22795; also called nocardicin-A epimerase
rxn42535 | unnamed reaction | Isonocardicin C <=> Nocardicin C | EC 5.1.1.14; dG'0 0.0 +/- 0.0 kcal/mol (eQuilibrator); MetaCyc RXN-17843; Rhea 42132, 42133, 42134, 42135
rxn03238 | L-2-Amino-hexano-6-lactam racemase | L-Lysine 1,6-lactam <=> D-2-Amino-hexano-6-lactam | EC 5.1.1.15; dG'0 0.0 +/- 0.0 kcal/mol (eQuilibrator); KEGG R04736; MetaCyc 5.1.1.15-RXN; Rhea 14813, 14814, 14815, 14816; also called 2-aminohexano-6-lactam racemase; alpha-amino-epsilon-caprolactam racemase
rxn06870 | [Protein]-L-serine epimerase | Protein serine <=> [Protein]-D-serine | EC 5.1.1.16; KEGG R05175
rxn18976 | [protein]-serine epimerase | Protein-L-serines <=> Protein-D-serines | EC 5.1.1.16; MetaCyc 5.1.1.16-RXN; also called protein-serine epimerase; protein-serine racemase
rxn02896 | R04147 | Isopenicillin N <=> Penicillin N | EC 5.1.1.17; dG'0 0.0 +/- 0.0 kcal/mol (eQuilibrator); KEGG R04147; MetaCyc 5.1.1.17-RXN; Rhea 20033, 20034, 20035, 20036; also called isopenicillin-N epimerase; penicillin-N 5-amino-5-carboxypentanoyl-epimerase
rxn40275 | (2S)-2-amino-3-[(carbamoylamino)oxy]propanoate 2-epimerase | O-Ureido-L-serine <=> O-Ureido-D-serine | EC 5.1.1.19; dG'0 0.0 +/- 0.0 kcal/mol (eQuilibrator); KEGG R10488; MetaCyc RXN-14459; Rhea 36707, 36708, 36709, 36710
rxn41813 | unnamed reaction | L-Isoleucine <=> D-allo-isoleucine | EC 5.1.1.21; dG'0 0.0 +/- 1.3 kcal/mol (Group contribution); MetaCyc RXN-16430; Rhea 45560, 45561, 45562, 45563
rxn40575 | unnamed reaction | Betonicine <=> cis-4-hydroxy-D-proline betaine | EC 5.1.1.22; MetaCyc RXN-15948; Rhea 47544, 47545, 47546, 47547